PPIA-RELA complex
Homo sapiens, CORUM

PPIA (CYPA; peptidyl-prolyl cis-trans isomerase A) provides protein stability for RELA (NF-kappaB/p65) and enhances nuclear translocation of RELA. Endogenous PPIA is necessary for full activation of NF-kappaB in response to cytokine stimulation.

Synonyms: CYPA-p65 complex
Functions: nucleus; protein transport; regulation of canonical NF-kappaB signal transduction
Cell line: U87vIII cells; HEK293 cells
Purification: coimmunoprecipitation; gst pull down
Reference: PMID 25119989

Subunits (2):
- RELA (RELA proto-oncogene, NF-kB subunit): Transcription factor p65
- PPIA (peptidylprolyl isomerase A): Peptidyl-prolyl cis-trans isomerase A
